tryptophanamidase
EC 3.5.1.57
Class: Hydrolases > Acting on carbon-nitrogen bonds, other than peptide bonds > In linear amides
Systematic name: L-tryptophanamide amidohydrolase
Also called: tryptophan aminopeptidase; L-tryptophan aminopeptidase

Reaction
- L-tryptophanamide + H2O = L-tryptophan + NH3

Reactions in KEGG
- L-Tryptophanamide + H2O <=> L-Tryptophan + Ammonia (R00682)

Substrates
- L-tryptophanamide; H2O

Products
- L-tryptophan; NH3

Comment
- Requires Mn2+. Also acts on N-ethylformamide and L-tyrosinamide, and on some tryptophan dipeptides.

History
- EC 3.5.1.57 created 1989

References
- Iwayama A et al. Crystallization and characterization of a novel aminopeptidase from Trichosporon cutaneum. Agric Biol Chem 47:2483-2493 (1983)
